Organism: Bacillus halodurans C-125
Source: RegPrecise 3
Regulator type: Transcription factor
Regulation mode: activator
Size: 1 genes in 1 operons
Method: comparative genomics reconstruction; positions are relative to the first gene's start codon

Regulated operons:
Operon BH3495
  Site: GACTCTCCCCTTACTGGAGGGTT at -63 (score 6.3)
  BH3495: Putative trasporter

Regulon: YdfL regulon
Biological process: Multidrug resistance
Regulator family: MerR
Regulator locus tag: BH3496
Regulog: YdfL - Bacillales
